Nuclear Receptors and Clock Components in Cardiovascular Diseases
Nuclear Receptors and Clock Components in Cardiovascular Diseases. Benoit Pourcet, et al. Int J Mol Sci. 2021 Sep;22(18):9721. PMC8468608, F1

The clock and atherogenesis. Atherosclerosis is triggered by small dense low-density lipoproteins (LDL) and ApoC-III-rich remnant particles that accumulate in regions where the blow flow is disturbed. Low shear stress usually induces a mechanic stress, promoting endothelial dysfunction characterized by an increase in reactive oxygen species (ROS) production, secretion of cytokines, including monocyte chemoattractant protein 1 (MCP1), production of adhesion molecules, including vascular cell adhesion molecule 1 (VCAM1) and intercellular adhesion molecule 1 (ICAM1), and increased permeability to LDL and immune cells. Immune cells, such as neutrophils, monocyte-derived macrophages, T cells, etc., are then recruited to the subendothelial space. Infiltrated LDL are oxidized by reactive oxygen species (ROS) produced by endothelial cells (ECs) and macrophages. Oxidized LDL (oxLDL) are preferentially taken up by macrophages through the scavenger receptor CD36 for cholesterol recycling through the reverse cholesterol transport (RCT). In this pathway, ATP-binding cassette ABCA1 and ABCG1 mediate the efflux of cholesterol from the macrophage to ApoA1 and preβ-high-density lipoprotein (HDL). Cholesterol is transported back to the liver by HDL, where it is recycled in other lipoproteins or used as substrate in the biliary acid biosynthetic pathway. When RCT is insufficient and macrophages overwhelmed by massive cholesterol uptake, macrophages eventually become foam cells, where the accumulation of lipids leads to necrosis and apoptosis, thus forming the necrotic core. In addition to cholesterol metabolism, macrophages also produce cytokines, such as NLRP3 inflammasome-processed IL-18 and IL-1β interleukins, which, together with IL-12, activate the T cell-dependent production of interferon (IFN) γ, among others. IFNγ stimulates the proliferation and the migration of smooth muscle cells (SMC) toward the necrotic core in order to stabilize it by secreting fibers, including collagen, thus forming the fibrous cap. Each process or molecule that is regulated by one or several clock components is represented by a clock. Green arrow: induction.
